Relations of Homo sapiens NOX4 in NCI Pathway Interaction Database, through Pathway Commons
Pathway Commons derived these pairs by rule from the database's reactions. Any PMIDs belong to those reactions, and may not test the pair.

NOX4 changes the state of PTPN1 [PMID 9624118, 11297536, 11864611, 12802338, 14966267, 15192089].